Possible Homo sapiens genes, matched automatically to the figure's text: LDLR, PCSK9, FOXO1, GCK, FASN, HMGCR, GSK3B

Caption: Potential cellular mechanism of action of theabrownin (TB) through activation of the IRS-1/PI3K/Akt pathway and downstream hepatic regulators in an insulin-resistant (IR) HepG2 cell model (“→” indicate promotion, “┨” indicate suppression), (Created with BioRender.com).
Paper: Theabrownin from Dark Tea Ameliorates Insulin Resistance via Attenuating Oxidative Stress and Modulating IRS-1/PI3K/Akt Pathway in HepG2 Cells. Jia Liu, et al. Nutrients. 2023 Sep;15(18):3862. PMC10536292, F9
Pathway figure: Theabrownin from Dark Tea Ameliorates Insulin Resistance via Attenuating Oxidative Stress and Modulating IRS-1/PI3K/Akt Pathway in HepG2 Cells
